Reaction: (7Z)-hexadecenoyl-CoA + an oxidized electron-transfer flavoprotein = (2E,7Z)-hexadecadienoyl-CoA + a reduced electron-transfer flavoprotein
Not balanced or not checked.

The same reaction in each source database:
- MetaCyc: (7Z)-hexadecenoyl-CoA + an oxidized electron-transfer flavoprotein + H+ => (2E,7Z)-hexadec-2,7-dienoyl-CoA + a reduced electron-transfer flavoprotein
- ModelSEED: H+ + ETF-Oxidized + (7Z)-hexadec-7-enoyl-CoA = ETF-Reduced + (2E,7Z)-hexadecenoyl-CoA

Names: long-chain-acyl-CoA dehydrogenase
EC numbers: 1.3.8.8 (long-chain-acyl-CoA dehydrogenase)
Source identifiers: MetaCyc RXN-17779, ModelSEED rxn46011
MetaNetX MNXR121154
